Organism: Burkholderia ambifaria (strain MC40-6)

Sub-pathway: lipid IV(A) from (3R)-3-hydroxytetradecanoyl-[acyl-carrier-protein] and UDP-N-acetyl-alpha-D-glucosamine
Step 1 of 6: Acyl-[acyl-carrier-protein]--UDP-N-acetylglucosamine O-acyltransferase, gene lpxA (BamMC406_1909), UniProt B1YS62, EC 2.3.1.129
  a (3R)-hydroxyacyl-[ACP] + UDP-N-acetyl-alpha-D-glucosamine = a UDP-3-O-[(3R)-3-hydroxyacyl]-N-acetyl-alpha-D-glucosamine + holo-[ACP] [RHEA:67812]
  Location: Cytoplasm
  Evidence for the pathway: by sequence model
Step 2 of 6: UDP-3-O-acyl-N-acetylglucosamine deacetylase, gene lpxC (BamMC406_0495), UniProt B1YST1, EC 3.5.1.108
  a UDP-3-O-[(3R)-3-hydroxyacyl]-N-acetyl-alpha-D-glucosamine + H2O = a UDP-3-O-[(3R)-3-hydroxyacyl]-alpha-D-glucosamine + acetate [RHEA:67816]
  Cofactors: Zn(2+)
  Function: Catalyzes the hydrolysis of UDP-3-O-myristoyl-N-acetylglucosamine to form UDP-3-O-myristoylglucosamine and acetate, the committed step in lipid A biosynthesis.
  Evidence for the pathway: by sequence model
Step 6 of 6: Tetraacyldisaccharide 4'-kinase, gene lpxK (BamMC406_2463), UniProt B1YVD7, EC 2.7.1.130
  a lipid A disaccharide + ATP = a lipid IVA + ADP + H(+) [RHEA:67840]
  Evidence for the pathway: by sequence model

Pathway: lipid IV(A) biosynthesis (glycolipid biosynthesis) in Burkholderia ambifaria (strain MC40-6).
